Mechanism for ABC transporters regulated by the level of PI3K 110A or 110B subunit
The PI3K subunits, P110α and P110β are potential targets for overcoming P-gp and BCRP-mediated MDR in cancer. Lei Zhang, et al. Mol Cancer. 2020;19:10. PMC6966863, F7

Mechanism for ABC transporters regulated by the level of PI3K 110α or 110β subunit. The level of P110 subunits may regulate P-gp and BCRP directly, altering drug-sensitivity of the cells and yielding changed cell proliferation and survival ability. Knockout of P110 subunits induced down-regulation of P-gp and BCRP, and suggested the potentiality of P110α and P110β to be applied as targets for reversal of MDR of cancers. This route can be separate from AKT activation that had been regarded as a downstream effect in PI3K/AKT signaling pathway, playing an important role in the activation of many factors through phosphorylation. Italic characters indicate the major function of CRISPR/Cas9 deletion of P110α or P110β from the MDR cancer cells

Possible Homo sapiens genes, matched automatically to the figure's text: PDK1, PDK2, BAD, TSC2, MTOR
